MNXR173961: arsenate reductase (azurin)

Reaction: arsenate (MNXM1137656) + 2 Reduced-Azurins (MNXM734755) = 2 Oxidized-Azurins (MNXM731171) + arsenite (MNXM739272) + H2O (WATER)
Not balanced or not checked.
Compounds:
- arsenate (MNXM1137656; chebi:48597), HAsO4, charge -2, SMILES [H]O[As](=O)([O-])[O-]
- Reduced-Azurins (MNXM734755; seedM:cpd28065)
- Oxidized-Azurins (MNXM731171; seedM:cpd27741)
- arsenite (MNXM739272; chebi:29242), H2AsO3, charge -1, SMILES [H]O[As]([O-])O[H]
- H2O (WATER; mnx:WATER), H2O, charge 0, SMILES [H]O[H]
EC numbers: 1.20.9.1 (arsenate reductase (azurin))

The same reaction in each source database:
- ModelSEED rxn17216 (arsenate reductase (azurin); 1.20.98.1-RXN.c; arsenite oxidase (ambiguous); arsenite:azurin oxidoreductase): H2O + Arsenite + 2 Oxidized-Azurins = 3 H+ + Arsenate + 2 Reduced-Azurins
